Pathway: L-histidine biosynthesis
Organism: Acaryochloris marina (strain MBIC 11017)

Class: Amino-acid biosynthesis

Sub-pathway: L-histidine from 5-phospho-alpha-D-ribose 1-diphosphate
Step 1 of 9: ATP phosphoribosyltransferase, gene hisG (AM1_3992), UniProt B0C9G3, EC 2.4.2.17
  1-(5-phospho-beta-D-ribosyl)-ATP + diphosphate = 5-phospho-alpha-D-ribose 1-diphosphate + ATP [RHEA:18473]
  Location: Cytoplasm
  Evidence for the pathway: by sequence model
Step 4 of 9: 1-(5-phosphoribosyl)-5-[(5-phosphoribosylamino)methylideneamino] imidazole-4-carboxamide isomerase, gene hisA (AM1_1514), UniProt B0C904, EC 5.3.1.16
  1-(5-phospho-beta-D-ribosyl)-5-[(5-phospho-beta-D-ribosylamino)methylideneamino]imidazole-4-carboxamide = 5-[(5-phospho-1-deoxy-D-ribulos-1-ylimino)methylamino]-1-(5-phospho-beta-D-ribosyl)imidazole-4-carboxamide [RHEA:15469]
  Location: Cytoplasm
  Evidence for the pathway: by sequence model
Step 5 of 9: Imidazole glycerol phosphate synthase subunit HisH, gene hisH (AM1_2049), UniProt B0BYP8, EC 4.3.2.10, 3.5.1.2
  5-[(5-phospho-1-deoxy-D-ribulos-1-ylimino)methylamino]-1-(5-phospho-beta-D-ribosyl)imidazole-4-carboxamide + L-glutamine = D-erythro-1-(imidazol-4-yl)glycerol 3-phosphate + 5-amino-1-(5-phospho-beta-D-ribosyl)imidazole-4-carboxamide + L-glutamate + H(+) [RHEA:24793]
  L-glutamine + H2O = L-glutamate + NH4(+) [RHEA:15889]
  Location: Cytoplasm
  Function: IGPS catalyzes the conversion of PRFAR and glutamine to IGP, AICAR and glutamate. The HisH subunit catalyzes the hydrolysis of glutamine to glutamate and ammonia as part of the synthesis of IGP and AICAR. The resulting ammonia molecule is channeled to the active site of HisF.
  Evidence for the pathway: by sequence model
